neuroblastoma suppressor of tumorigenicity 1
KEGG ortholog K19558
Symbol: NBL1

## Pathways
TGF-beta signaling pathway (map04350)

## Genes in model organisms
Homo sapiens (human): MICOS10-NBL1, NBL1
Mus musculus (house mouse): Nbl1
Rattus norvegicus (rat): Nbl1
Danio rerio (zebrafish): nbl1

## Cross-references
GO: 0036122

## References
Kattamuri C et al. Members of the DAN family are BMP antagonists that form highly stable noncovalent dimers. J Mol Biol 424:313-27 (2012) doi:10.1016/j.jmb.2012.10.003
Nolan K and Thompson TB. The DAN family: modulators of TGF-beta signaling and beyond. Protein Sci 23:999-1012 (2014) doi:10.1002/pro.2485
